Curated chemical-gene interactions, Comparative Toxicogenomics Database
Organism: Homo sapiens

Interactions in context:
- the compound affects the reaction [SLC47A1 protein results in increased uptake of 1-Methyl-4-phenylpyridinium] (PMID 22419765)
- the compound affects the reaction [SLC47A2 protein results in increased uptake of 1-Methyl-4-phenylpyridinium] (PMID 22419765)

Compound: Sulfadimethoxine (MeSH D013412)
